RTC2 (SGD:S000000351)
GO-CAM causal activity model. Organism: Saccharomyces cerevisiae S288C.

Annotated activities:
- RTC2 has basic amino acid transmembrane transporter activity [mutant phenotype: PMID 23169667]
- RTC2 acts in basic amino acid transmembrane export from vacuole [mutant phenotype: PMID 23169667]
Other statements:
- RTC2 (located in fungal-type vacuole membrane) [direct assay: PMID 23169667]
- RTC2 (located in mitochondrion) [high throughput direct assay: PMID 16823961]